# DENR
Type: protein
Organism: Homo sapiens
Identifier: O43583
Protein name: Density-regulated protein

Curated causal relations that act on it:
MCTS1 (Malignant T-cell-amplified sequence 1) up-regulates the activity of DENR by binding.
  Evidence (PMID 17878526; Homo sapiens, HEK-293 cell): The MCT-1 protein modifies mRNA translational profiles through its interaction with DENR/DRP, a protein containing an SUI1 domain involved in recognition of the translation initiation codon.